TOX4: innate immunity interactions
Curated in InnateDB. Organism: Homo sapiens.

- TOX4 interacts with Stat3 (physical association). pull down, epithelial cell, embryonic kidney cell line, PMID 24013128